# PRMT5

Organism: Xenopus laevis OX=8355
Source: iPTMnet
Note: the organism is that of the substrates

Substrates (methylation sites) (1):
- P05221: R192 (UniProt); PMID 22009756
